Equation: [(1->2)-beta-D-mannosyl](n) + GDP-alpha-D-mannose = [(1->2)-beta-D-mannosyl](n+1) + GDP + H(+)
Left side:
- [(1->2)-beta-D-mannosyl](n): POLYMER:12390; formula H2O(C6H10O5)n, charge (0)(0)n; polymer of CHEBI:59573
- GDP-alpha-D-mannose [GDP-α-D-mannose(2−)]: CHEBI:57527; formula C16H23N5O16P2, charge -2; SMILES Nc1nc2c(ncn2[C@@H]2O[C@H](COP(=O)([O-])OP(=O)([O-])O[C@H]3O[C@H](CO)[C@@H](O)[C@H](O)[C@@H]3O)[C@@H](O)[C@H]2O)c(=O)[nH]1
Right side:
- [(1->2)-beta-D-mannosyl](n+1): POLYMER:15895; formula H2O(C6H10O5)n+1, charge (0)(0)n+1; polymer of CHEBI:59573
- GDP [GDP(3−)]: CHEBI:58189; formula C10H12N5O11P2, charge -3; SMILES Nc1nc2c(ncn2[C@@H]2O[C@H](COP(=O)([O-])OP(=O)([O-])[O-])[C@@H](O)[C@H]2O)c(=O)[nH]1
- H(+) [hydron]: CHEBI:15378; formula H, charge 1; SMILES [H+]
Status: approved, chemically balanced.

Literature: PMID:31513773, PMID:25500577

Enzyme classification: EC 2.4.1.374, beta-1,2-mannooligosaccharide synthase
Cross-references: MetaCyc RXN-20951; KEGG R12529
Rhea entry RHEA:61620.
